Candidate Homo sapiens genes, from OCR of the figure and alias matching: IRF3, CGAS, TRAF6

Caption: Schematic representation of cGAS/STING signaling in MICs. cGAS is a cytosolic PRR that recognizes and cleaves cytosolic dsDNA into CDN called cGAMP. The cytosolic dsDNA can be self-derived, including the mitochondrial DNA, produced during ER and genotoxic stress and mitochondrial stress and death. Also, MICs can get other cells’ DNA by phagocytosis, exosomes, and EVs along with pathogens. STING by serving as an adapter protein recognizes cGAMP. In addition to the cGAS-derived cGAMP, MICs can uptake extracellular cGAMP expelled from cancer cell in TIME through different transporters. This induces STING ERGIC movement. ERGIC localized STING interacts with the phosphorylated IRF8 (IRF8 phosphorylation occurs as a result dsDNA recognition by cGAS/STING signaling pathway). This interaction induces STING polymerization and its interaction with TBK1 and TRAF6. The interaction between STING and TBK1 induces STING phosphorylation. The STING-bound phosphorylated TBK1 induces IRF3 phosphorylation. Phosphorylated IRF3 induces transcription of ISGs, including type 1 IFN genes. Hence, cGAS/STING/IRF8/TBK1/IRF3 axis is critical to produce type 1 IFNs and propagate type 1 IFN-mediated immune response, including the antitumor immunity. On the other hand, TBK1-mediated TRAF6 activation is critical for another canonical cGAS/STING signaling pathway involving NF-κB-dependent pro-inflammatory immune response. Thus, regulated cGAS/STING signaling critically maintains immune homeostasis and helps to clear cancer cells, whereas its dysregulation causes chronic inflammation that may lead to cancer development. Kindly see the text for details
Paper: Targeting cGAS/STING signaling-mediated myeloid immune cell dysfunction in TIME. Vijay Kumar, et al. J Biomed Sci. 2023;30:48. PMC10304357, F1
Pathway figure: Targeting cGAS/STING signaling-mediated myeloid immune cell dysfunction in TIME
